Dihydroxyacetone Phosphate
Salmo salar, Comparative Toxicogenomics Database, MeSH D004099

Effects on cell and tissue processes:
- [Chlorpyrifos results in decreased glucose metabolic process] which results in decreased abundance of Dihydroxyacetone Phosphate, in Hepatocytes (PMID 31536758)
